# (R)-Ureidoglycolate
KEGG compound C02766
Also called: (+)-Ureidoglycolate; (+)-Ureidoglycolic acid

Properties
* Formula: C3H6N2O4
* Exact mass: 134.0328
* Mol weight: 134.09

Cross-references
* PubChem: 5722
* KNApSAcK: C00007465
* NIKKAJI: J1.344.911B
